Pathway figure: Nuclear factor erythroid 2 (NEF2)-related factor 2 (Nrf2) signaling pathway of oxidative stress
Paper: Coumarin Derivatives in Inflammatory Bowel Disease. Luiz C. Di Stasi. Molecules. 2021 Jan;26(2):422. PMC7830946, F7
Automatic matches of the figure's words to Homo sapiens gene names (unchecked): CAT, KEAP1, CUL3
Automatic matches of the figure's words to Mus musculus gene names (unchecked): Cat, Keap1, Cul3, 106821731

Caption: The nuclear factor erythroid 2 (NEF2)-related factor 2 (Nrf2) signaling pathway of oxidative stress. ARE, antioxidant element of response; CAT, catalase; cul3, cullin 3; GST, glutathione S-transferase; GPX, glutathione peroxidase; GR, glutathione reductase; HO-1, heme-oxygenase 1; Keap1, Kelch-like ECH-associated protein 1; Nrf2, nuclear factor erythroid 2-related factor 2; sMaf, small Maf proteins; Ub, ubiquitin; γGCL, γ-glutamylcysteine ligase. In these oxidative processes, the following activities were reported: A. Upregulation of Nrf2 by esculetin, 4-methylesculetin, daphnetin, and esculin.
